RHEA:45640: 1,2-dihexadecanoyl-sn-glycero-3-phospho-(1D-myo-inositol-3-phosphate) + H2O = 1,2-dihexadecanoyl-sn-glycero-3-phospho-(1D-myo-inositol) + phosphate

Left side:
- 1,2-dihexadecanoyl-sn-glycero-3-phospho-(1D-myo-inositol-3-phosphate) [1,2-dipalmitoyl-sn-glycero-3-phospho-(1'D-myo-inositol-3'-phosphate)(3−)]: CHEBI:78995; formula C41H77O16P2, charge -3; SMILES CCCCCCCCCCCCCCCC(=O)OC[C@H](COP(=O)([O-])O[C@@H]1[C@H](O)[C@H](OP(=O)([O-])[O-])[C@@H](O)[C@H](O)[C@H]1O)OC(=O)CCCCCCCCCCCCCCC
- H2O [water]: CHEBI:15377; formula H2O, charge 0; SMILES O
Right side:
- 1,2-dihexadecanoyl-sn-glycero-3-phospho-(1D-myo-inositol) [1,2-dihexadecanoyl-sn-glycero-3-phospho-D-myo-inositol(1−)]: CHEBI:72835; formula C41H78O13P, charge -1; SMILES CCCCCCCCCCCCCCCC(=O)OC[C@H](COP(=O)([O-])O[C@@H]1[C@H](O)[C@H](O)[C@@H](O)[C@H](O)[C@H]1O)OC(=O)CCCCCCCCCCCCCCC
- phosphate [hydrogenphosphate]: CHEBI:43474; formula HO4P, charge -2; SMILES O=P([O-])([O-])O
Reaction SMILES (left to right): CCCCCCCCCCCCCCCC(=O)OC[C@H](COP(=O)([O-])O[C@@H]1[C@H](O)[C@H](OP(=O)([O-])[O-])[C@@H](O)[C@H](O)[C@H]1O)OC(=O)CCCCCCCCCCCCCCC.[H]O[H]>>CCCCCCCCCCCCCCCC(=O)OC[C@H](COP(=O)([O-])O[C@@H]1[C@H](O)[C@H](O)[C@@H](O)[C@H](O)[C@H]1O)OC(=O)CCCCCCCCCCCCCCC.O=P([O-])([O-])O
Status: approved, chemically balanced.

Enzymes curated in Swiss-Prot (4 proteins, 4 organisms):
- Homo sapiens (Human): MTMR3, Phosphatidylinositol-3,5-bisphosphate 3-phosphatase MTMR3 (Q13615; experimental; PMID:11676921)
- Caenorhabditis elegans: mtm-3, Phosphatidylinositol-3,5-bisphosphate 3-phosphatase MTMR3 (Q22712; by similarity)
- Mus musculus (Mouse): Mtmr3, Phosphatidylinositol-3,5-bisphosphate 3-phosphatase MTMR3 (Q8K296; by similarity)
- Rattus norvegicus (Rat): Mtmr3, Phosphatidylinositol-3,5-bisphosphate 3-phosphatase MTMR3 (Q5PQT2; by similarity)

Literature: PMID:11676921, PMID:15840652
